RNA 2',3'-cyclic 3'-phosphodiesterase
EC 3.1.4.58
Class: Hydrolases > Acting on ester bonds > Phosphoric-diester hydrolases
Systematic name: (ribonucleotide)n-2',3'-cyclic phosphate 3'-nucleotidohydrolase
Also called: thpR (gene name); ligT (gene name)

Reaction:
(ribonucleotide)n-2',3'-cyclic phosphate + H2O = (ribonucleotide)n-2'-phosphate

Reactions in KEGG:
RNA terminal-2',3'-cyclic-phosphate + H2O <=> RNA 2'-terminal-phosphate (R11786)

Substrates:
(ribonucleotide)n-2',3'-cyclic phosphate; H2O

Products:
(ribonucleotide)n-2'-phosphate

Comment:
The enzyme hydrolyses RNA 2',3'-cyclic phosphodiester to an RNA 2'-phosphomonoester. In vitro the enzyme can also ligate tRNA molecules with 2',3'-cyclic phosphate to tRNA with 5'-hydroxyl termini, forming a 2'-5' phosphodiester linkage. However, the ligase activity is unlikely to be relevant in vivo.

Orthologs:
RNA 2',3'-cyclic 3'-phosphodiesterase (thpR, K01975): E. coli thpR

History:
EC 3.1.4.58 created 2017

References:
Kanai A et al. Characterization of a heat-stable enzyme possessing GTP-dependent RNA ligase activity from a hyperthermophilic archaeon, Pyrococcus furiosus. RNA 15:420-31 (2009) PMID:19155324
Remus BS et al. Structure and mechanism of E. coli RNA 2',3'-cyclic phosphodiesterase. RNA 20:1697-705 (2014) PMID:25239919
